Relations of Homo sapiens MAT1A in PhosphoSitePlus, through Pathway Commons

MAT1A has its phosphorylation controlled by AKT2 [PMID 34349244]; CSNK2A1 [PMID 35091576].